Relations of Homo sapiens TMEM161B in Comparative Toxicogenomics Database, through Pathway Commons

TMEM161B is affected by Vitamin E [PMID 19244175]; acrolein [PMID 32699268]; aflatoxin B1 [PMID 27153756]; alpha-pinene [PMID 32699268]; amiodarone [PMID 19774075]; benzo[a]pyrene [PMID 27901495]; benzo[a]pyrene diol epoxide I [PMID 19150397]; bisphenol A [PMID 33376534]; dicrotophos [PMID 28302478]; entinostat [PMID 27188386]; methylmercury chloride [PMID 28001369]; ozone [PMID 32699268]; paracetamol [PMID 21420995]; phenobarbital [PMID 19159669]; sunitinib [PMID 31533062]; valproic acid [PMID 23179753, 27188386, 29154799]; volatile organic compound [PMID 32699268].